7-deoxyloganetate (cpd25924) in ModelSEED biochemistry

formula C10H13O4, charge -1, mass 198.0; SMILES C[C@H]1CC[C@@H]2C(C(=O)[O-])=CO[C@@H](O)[C@@H]21; InChIKey DKGYTSKPMLWLEI-FIZOKRMRSA-M

Synonyms: (1R,4aS,7S,7aR)-1-hydroxy-7-methyl-1,4a,5,6,7,7a-hexahydrocyclopenta[c]pyran-4-carboxylate; 7-deoxyloganetic acid

KEGG C20789; MetaCyc CPD-9980; ChEBI 76846

Formed in:
- 8-Oxogeranial => 7-deoxyloganetate (rxn25523)
- 3 O2 + 3 Reduced flavin + (+)-cis,trans-nepetalactol <=> 4 H2O + 4 H+ + 3 Flavin + 7-deoxyloganetate (rxn43161, EC 1.14.14.cl)
- O2 + Reduced flavin + (1R,4aS,7S,7aR)-1-hydroxy-7-methyl-1,4a,5,6,7,7a-hexahydrocyclopenta[c]pyran-4-carbaldehyde <=> H2O + 2 H+ + Flavin + 7-deoxyloganetate (rxn46426)
- 3 O2 + C09804 + 3 reduced [NADPH--hemoprotein reductase] <=> 4 H2O + 4 H+ + 7-deoxyloganetate + 3 oxidized [NADPH--hemoprotein reductase] (rxn54312)
- O2 + (1R,4aS,7S,7aR)-1-hydroxy-7-methyl-1,4a,5,6,7,7a-hexahydrocyclopenta[c]pyran-4-carbaldehyde + reduced [NADPH--hemoprotein reductase] <=> H2O + 2 H+ + 7-deoxyloganetate + oxidized [NADPH--hemoprotein reductase] (rxn54315)
Consumed in:
- 7-deoxyloganetate + UDP-GLUCOSE <=> UDP + H+ + 7-Deoxyloganate (rxn25524, EC 2.4.1.-)
- UDP-glucose + 7-deoxyloganetate <=> UDP + H+ + 7-Deoxyloganate (rxn37411, EC 2.4.1.-, 2.4.1.323)
- S-Adenosyl-L-methionine + 7-deoxyloganetate <=> S-Adenosyl-homocysteine + 7-Deoxyloganetin (rxn48144)